Signalling family: other
Organism: Drosophila melanogaster
Source: FlyPhoneDB

Ligand -> receptor pairs (+ joins subunits):
1. Akh -> AkhR
2. CCAP -> AkhR
3. Crz -> AkhR
4. Akh -> CCAP-R
5. Crz -> CCAP-R
6. Akh -> CrzR
7. Dh31 -> Dh31-R
8. Dh44 -> Dh44-R1
9. Dh44 -> Dh44-R2
10. ETH -> ETHR
11. Gpa2 -> Lgr1
12. Gpb5 -> Lgr1
13. Lk -> Lkr
14. fog -> mthl1
15. Gbp1 -> mthl10
16. Capa -> PK2-R2
17. ETH -> PK2-R2
18. RYa -> RYa-R
19. Dup99B -> SPR
20. Mip -> SPR
21. SP -> SPR
22. Trissin -> TrissinR
23. AstA -> AstA-R1
24. AstA -> AstA-R2
25. Capa -> CapaR
26. CCAP -> CCAP-R
27. Dsk -> CCKLR-17D1
28. Crz -> CrzR
29. FMRFa -> FMRFaR
30. Ms -> MsR1
31. Ms -> MsR2
32. NPF -> NPFR
33. Pdf -> Pdfr
34. Capa -> PK1-R
35. Hug -> PK2-R1
36. Hug -> PK2-R2
37. Proc -> Proc-R
38. Burs -> rk
39. Pburs -> rk
40. SIFa -> SIFaR
41. sNPF -> sNPF-R
42. NT1 -> Toll-6
43. spz5 -> Toll-6
44. Ephrin -> Eph
45. Sema1a -> PlexA
46. Sema2a -> PlexA
47. Sema2a -> PlexB
48. Sema5c -> PlexA
49. Sema1a -> otk
50. Wnt5 -> drl
51. Wnt5 -> Drl-2
52. Wnt4 -> fj
53. ft -> ds
54. Cad74A -> Cad74A
55. CadN -> CadN
56. Dscam2 -> Dscam2
57. Dscam3 -> Dscam3
58. shg -> shg
59. shv -> mys
60. Wnt2 -> otk
61. Wnt2 -> otk2
62. Wnt4 -> otk
63. Ilp8 -> drl
64. PlexA -> Gyc76C
65. Nplp1 -> Gyc76C
66. spz5 -> kek2
67. spz5 -> kek5
68. NT1 -> kek6
69. spz5 -> kek6
70. hh -> boi
71. hh -> ihog
72. Tig -> if
73. Tig -> mys
74. Sema2b -> PlexB
75. Tk -> TkR86C
76. Tk -> TkR99D
77. jeb -> Alk

Ligand-side genes: Akh (Adipokinetic hormone); AstA (Allatostatin-A); Burs (Protein bursicon); CCAP (Cardioactive peptide); Cad74A; CadN (Neural-cadherin); Capa (Cardio acceleratory peptide 2b); Crz (Pro-corazonin); Dh31 (Diuretic hormone class 2); Dh44; Dscam2 (Cell adhesion molecule Dscam2); Dscam3; Dsk (Drosulfakinins); Dup99B (Ductus ejaculatorius peptide 99B); ETH; Ephrin; FMRFa (FMRFamide-related peptides); Gbp1; Gpa2; Gpb5; Hug (Protein hugin); Ilp8; Lk (Leucokinin); Mip (Allatostatins MIP); Ms (Dromyosuppressin); NPF (Neuropeptide F); NT1 (Neurotrophin 1); Nplp1 (Neuropeptide-like 1); Pburs (Protein partner of bursicon); Pdf (Protein PDF); PlexA; Proc; RYa (RYamide neuropeptides); SIFa (Neuropeptide SIFamide); SP (Sex peptide); Sema1a (Semaphorin-1A); Sema2a (Semaphorin-2A); Sema2b; Sema5c (Semaphorin 5c); Tig (Tiggrin); Tk (Tachykinins); Trissin (Trissin); Wnt2 (Protein Wnt-2); Wnt4 (Protein Wnt-4); Wnt5 (Protein Wnt-5); fog (Protein folded gastrulation); ft (Cadherin-related tumor suppressor); hh (Protein hedgehog); jeb; sNPF (Short neuropeptide F); shg (DE-cadherin); shv (DnaJ homolog shv); spz5 (Protein spaetzle 5)
Receptor genes: AkhR; Alk; AstA-R1; AstA-R2; CCAP-R (Cardioacceleratory peptide receptor); CCKLR-17D1; Cad74A; CadN (Neural-cadherin); CapaR (Neuropeptides capa receptor); CrzR; Dh31-R; Dh44-R1; Dh44-R2; Drl-2; Dscam2 (Cell adhesion molecule Dscam2); Dscam3; ETHR; Eph; FMRFaR (FMRFamide receptor); Gyc76C (Receptor-type guanylate cyclase Gyc76C); Lgr1; Lkr; MsR1; MsR2; NPFR (Neuropeptide F receptor); PK1-R (Pyrokinin-1 receptor); PK2-R1; PK2-R2; Pdfr (PDF receptor); PlexA; PlexB (Plexin-B); Proc-R; RYa-R (RYamide receptor); SIFaR (Neuropeptide SIFamide receptor); SPR (Sex peptide receptor); TkR86C (Tachykinin-like peptides receptor 86C); TkR99D (Tachykinin-like peptides receptor 99D); Toll-6 (Toll-like receptor 6); TrissinR (Trissin receptor); boi; drl (Inactive tyrosine-protein kinase Drl); ds (Protein dachsous); fj (Extracellular serine/threonine protein kinase four-jointed); if (Integrin alpha-PS2); ihog (Interference hedgehog); kek2; kek5; kek6; mthl1 (Probable G protein-coupled receptor Mth-like 1); mthl10 (Probable G protein-coupled receptor Mth-like 10); mys (Integrin beta-PS); otk (Tyrosine-protein kinase-like otk); otk2; rk; sNPF-R; shg (DE-cadherin)